# Latrepirdine
KEGG drug group DG01379

## Class
Neuropsychiatric agent
DG01595  Cholinesterase inhibitor
DG01593  Acetylcholinesterase inhibitor
DG01498  NMDA receptor antagonist

## Members
D09917  Latrepirdine (USAN/INN)
D09918  Latrepirdine dihydrochloride (USAN)
